Gene ontology (GO) analysis of LOAD risk factors reveals the enrichment of genes in the trafficking pathway
Intracellular Trafficking Mechanisms of Synaptic Dysfunction in Alzheimer’s Disease. Catarina Perdigão, et al. Front Cell Neurosci. 2020;14:72. PMC7180223, Figure 1

Gene ontology (GO) analysis of LOAD risk factors reveals the enrichment of genes in the trafficking pathway. Nearly half of the 37 LOAD putative risk factors identified by genome-wide association studies (GWAS) meta-analysis (Lambert et al., ; Jansen et al., ; Kunkle et al., ), have been functionally grouped by GO analysis in three main pathways: trafficking (orange), immune response (blue), and lipid metabolism (green). GO analysis was performed using the Cytoscape StringApp (Doncheva et al., ).

Possible Homo sapiens genes, matched automatically to the figure's text: ABI3, ALPK2, IQCK, CNTNAP2, ZCWPW1, WWOX, KAT8, NYAP1, HESX1, MS4A6A, SLC24A4, CASS4, EPHA1, SCIMP, FERMT2, BIN1, TREM2, SPI1, CR1, PICALM, CD2AP, CD33, HLA-DRB1, APOE, PTK2B, CLNK, ADAM10, ACE, INPP5D, MS4A2, SORL1, CLU, ADAMTS1, APH1B, ADAMTS4
